A biochemical reaction

[Equation]
Coniferyl aldehyde + H2O + NAD+ <=> Ferulate + NADH + H+

[Compounds]
* H2O (C00001, H2O)
* NAD+ (C00003, C21H28N7O14P2)
* NADH (C00004, C21H29N7O14P2)
* H+ (C00080, H)
* Ferulate (C01494, C10H10O4)
* Coniferyl aldehyde (C02666, C10H10O3)

[Substrate-product pairs]
* NAD+ / NADH (RC00001)
* Ferulate / Coniferyl aldehyde (RC00218)

[Pathways]
* Phenylpropanoid biosynthesis (map00940)
* Biosynthesis of secondary metabolites (map01110)

This reaction is coniferyl aldehyde:NAD oxidoreductase.
KEGG reaction R05700

[Enzymes]
* coniferyl-aldehyde dehydrogenase (EC 1.2.1.68)

[Orthologs]
* coniferyl-aldehyde dehydrogenase (REF1, K12355): Arabidopsis ALDH2C4

[Comment]
* see R05701 (NADP)

[Cross-references]
* RHEA: 23971
